Reaction: UDP-N-acetyl-D-glucosamine + 2-Deoxystreptamine <-> UDP + 2'-N-Acetylparomamine (SABIO-RK)

Streptomyces kanamyceticus: 2-deoxystreptamine N-acetyl-D-glucosaminyltransferase (EC 2.4.1.283), kanF (Q65CC1). Source: Discovery of parallel pathways of kanamycin biosynthesis allows antibiotic manipulation (PMID 21983602).
  2-Deoxystreptamine + UDP-N-acetyl-D-glucosamine => UDP + 2'-N-Acetylparomamine
  2-Deoxystreptamine + UDP-N-acetyl-D-glucosamine => 2'-N-Acetylparomamine + UDP